Ortholog: paired box protein 5
KEGG ortholog K09383
Symbol: PAX5

[Pathways]
- Transcriptional misregulation in cancer (map05202)

[Diseases]
- B-cell acute lymphoblastic leukemia (H00001)
- Lymphoplasmacytic lymphoma (H00011)

[Functional classification]
- KEGG Orthology (KO) > Brite Hierarchies > Protein families: genetic information processing > Transcription factors
- Transcription factors > Eukaryotic type > Helix-turn-helix > Homeo domain Paired-related

[Genes in model organisms]
- Homo sapiens (human): PAX5
- Mus musculus (house mouse): Pax5
- Rattus norvegicus (rat): Pax5
- Danio rerio (zebrafish): pax5

[References]
- Lang D et al. PAX genes: roles in development, pathophysiology, and cancer. Biochem Pharmacol 73:1-14 (2007) doi:10.1016/j.bcp.2006.06.024
- Adams B et al. Pax-5 encodes the transcription factor BSAP and is expressed in B lymphocytes, the developing CNS, and adult testis. Genes Dev 6:1589-607 (1992) PMID:1516825
